EC 1.1.1.159: 7alpha-hydroxysteroid dehydrogenase

Class: Oxidoreductases (EC 1.-.-.-) > Acting on the CH-OH group of donors (EC 1.1.-.-) > With NAD(+) or NADP(+) as acceptor (EC 1.1.1.-)
Reaction catalysed:
- cholate + NAD(+) = 3alpha,12alpha-dihydroxy-7-oxo-5beta-cholanate + NADH + H(+)
Rhea reactions: cholate + NAD(+) = 3alpha,12alpha-dihydroxy-7-oxo-5beta-cholanate + NADH + H(+) (RHEA:19409)
Comments:
- Catalyzes the oxidation of the 7alpha-hydroxy group of bile acids and alcohols both in their free and conjugated forms.
- The Bacteroides fragilis and Clostridium enzymes can also utilize NADP(+).
Pathways recorded on its proteins:
- Amino-acid degradation; L-isoleucine degradation (4)
- Lipid metabolism; fatty acid beta-oxidation (4)
- Steroid metabolism (4)
- Lipid metabolism; bile acid biosynthesis (4)

Swiss-Prot proteins (7 in 7 organisms):
- Bacteroides fragilis (strain ATCC 25285 / DSM 2151 / CCUG 4856 / JCM 11019 / LMG 10263 / NCTC 9343 / Onslow / VPI 2553 / EN-2): hdhA (Q5LA59)
- Bos taurus (Bovine): HSD17B10 (O02691)
- Escherichia coli (strain K12): hdhA (P0AET8)
- Escherichia coli O157:H7: hdhA (P0AET9)
- Homo sapiens (Human): HSD17B10 (Q99714)
- Mus musculus (Mouse): Hsd17b10 (O08756)
- Rattus norvegicus (Rat): Hsd17b10 (O70351)
